One lipid class (a kind of alpha-D-galactosyl-(1->3)-[alpha-L-fucosyl-(1->2)]-beta-D-galactosyl-(1->3)-N-acetyl-beta-D-galactosaminyl-(1->4)-[N-acetyl-alpha-neuraminosyl-(2->3)]-beta-D-galactosyl-(1->4)-beta-D-glucosyl-(11')-ceramide(1-)), from SwissLipids.
SMILES: O([C@@H]1[C@H](O[C@@H](OC[C@@H]([C@@H](CCCCCCCCCCCCCCCCC)O)NC(*)=O)[C@@H]([C@H]1O)O)CO)[C@H]2[C@@H]([C@H]([C@H]([C@H](O2)CO)O[C@H]3[C@@H]([C@H]([C@H]([C@H](O3)CO)O)O[C@H]4[C@@H]([C@H]([C@H]([C@H](O4)CO)O)O[C@@H]5[C@@H]([C@H]([C@H]([C@H](O5)CO)O)O)O)O[C@@H]6O[C@H]([C@H]([C@H]([C@@H]6O)O)O)C)NC(C)=O)O[C@@]7(C[C@@H]([C@H]([C@@](O7)([C@@H]([C@@H](CO)O)O)[H])NC(C)=O)O)C(=O)[O-])O

Name of this entry: Ganglioside Fuc(Gal)-GM1(d20:0).